Drug: Etozolin (USAN/INN)
KEGG drug D04111

Properties:
- Formula: C13H20N2O3S
- Exact mass: 284.1195
- Mol weight: 284.38

Efficacy:
- Diuretic

Targets:
- SLC12A1 (NKCC2)
- SLC12A2 (NKCC1)

Class:
- Cardiovascular agent
- DG01748  Loop diuretic

Classification:
- Anatomical Therapeutic Chemical (ATC) classification > C CARDIOVASCULAR SYSTEM > C03 DIURETICS > C03C HIGH-CEILING DIURETICS > C03CX Other high-ceiling diuretics > C03CX01 Etozolin
- Drug groups > Cardiovascular agent > DG01748  Loop diuretic
- Target-based classification of drugs > Transporters > Solute carrier family > SLC12 > SLC12A1 (NKCC2)
- Target-based classification of drugs > Transporters > Solute carrier family > SLC12 > SLC12A2 (NKCC1)

Comment:
- Loop diuretic
- ATC code: C03CX01

Cross-references:
- CAS: 73-09-6
- PubChem: 47206061
- LigandBox: D04111
- NIKKAJI: J5.256F
